Cytochrome b (COB, Q0105, UniProt P00163); also called Complex III subunit 3, Complex III subunit CYTB, Complex III subunit III, Cytochrome b-c1 complex subunit 3, Cytochrome b-c1 complex subunit CYTB, Ubiquinol-cytochrome-c reductase complex cytochrome b subunit

Organism: Saccharomyces cerevisiae S288C
EC: 7.1.1.8
Location: Mitochondrion inner membrane; Multi-pass membrane protein
General function: Energy production and conversion
Specific function: Component of the ubiquinol-cytochrome c reductase complex (complex III or cytochrome b-c1 complex), which is part of the mitochondrial respiratory chain that generates an electrochemical potential coupled to ATP synthesis. The complex couples electron transfer from ubiquinol to cytochrome c

Gene Ontology
Component: cell part; membrane
Function: catalytic activity; oxidoreductase activity; electron carrier activity
Process: electron transport chain; respiratory electron transport chain; metabolic process; cellular metabolic process; generation of precursor metabolites and energy

References
PMID 6253454, PMID 6383504, PMID 7737175, PMID 9872396, PMID 7004642, PMID 7034963, PMID 2551731, PMID 10873857, PMID 11880631